Curated chemical-gene interactions, Comparative Toxicogenomics Database
Organism: Rattus norvegicus

The compound deficiency results in decreased expression of mRNA:
- Acss2, Actb, Cab39, Ccnd2, mt-Co3, Dcp2, Eef1a1, Eif4a2, Krt19, Odc1, Tmem245, UGT1A6 (PMID 12163651)
- Fth1 (PMID 22154532)
- Rarb (PMID 7519440)

The compound results in increased expression of protein:
- App, Snca, Tnf (PMID 22274401)
- Fntb, Rhob (PMID 15959631)
- Gnai1, Gnai2 (PMID 16757122)
- Ager (PMID 18396385)
- Bax (PMID 16216918)
- Cat (PMID 18440196)
- Epo (PMID 9927288)
- Il1b (PMID 25051504)
- Pomc (PMID 17373634)

The compound affects the expression of mRNA:
- Nrgn, Rarb, Rxrb, Rxrg, Tgm2 (PMID 14529804)
- App, Bace1 (PMID 16530976)
- Lrat, Rbp1 (PMID 12576510)
- Oprm1 (PMID 17289162)

The compound deficiency results in increased expression of mRNA:
- Afp, Egfr, Rara, Tgfa (PMID 7519440)
- Ireb2, Tfrc (PMID 22154532)
- Ascl1 (PMID 12555267)
- Slc30a4 (PMID 12421840)
- Ubc (PMID 12163651)

The compound results in increased expression of mRNA:
- Fntb, Rhoa, Rhob (PMID 15959631)
- Pparg, Rxra (PMID 16180333)
- Ccl2 (PMID 25051504)
- Gja1 (PMID 12031251)
- Tnf (PMID 15135310)

The compound results in increased phosphorylation of protein:
- Creb1, Map2k1, Map2k2, Mapk1, Mapk3, Src (PMID 16510265)
- Akt1 (PMID 21807062)

The compound results in decreased expression of protein:
- Drd2, Sncb (PMID 22274401)
- Actg2 (PMID 16043492)
- Bcl2 (PMID 16216918)
- Cat (PMID 19842843)
- Sftpc (PMID 11588001)

The compound affects the expression of protein:
- Ifng, Oprm1 (PMID 17289162)
- Ccl2 (PMID 25051504)
- Sst (PMID 16757122)
- Stat3 (PMID 15963505)

The compound deficiency results in decreased expression of protein:
- Cat (PMID 16036340)
- Fth1 (PMID 22154532)
- Slc30a1 (PMID 12421840)

The compound results in increased activity of protein:
- Sod1, Sod2 (PMID 22274401)
- Gpt (PMID 8627517)

The compound deficiency results in increased expression of:
- Nos2, Nos3, Ptgs2 (PMID 16036340)

The compound results in decreased expression of mRNA:
- ABCB1, Abcb1a (PMID 15327746)

The compound affects the localization of protein:
- Cycs (PMID 16202537)
- Jak2 (PMID 15963505)

The compound deficiency results in increased expression of protein:
- Slc30a4 (PMID 12421840)
- Tfrc (PMID 22154532)

The compound results in decreased activity of protein:
- Cat (PMID 17673185)

The compound affects the secretion of protein:
- Tnf (PMID 17289162)

The compound results in increased expression of mRNA alternative form:
- Tpi1 (PMID 8793052)

Interactions in context:
- 6-hydroxy-2,5,7,8-tetramethylchroman-2-carboxylic acid inhibits the reaction [the compound results in decreased expression of ABCB1 mRNA] (PMID 15327746)
- Mannitol inhibits the reaction [the compound results in decreased expression of ABCB1 mRNA] (PMID 15327746)
- 6-hydroxy-2,5,7,8-tetramethylchroman-2-carboxylic acid inhibits the reaction [the compound results in decreased expression of ABCB1A mRNA] (PMID 15327746)
- Mannitol inhibits the reaction [the compound results in decreased expression of ABCB1A mRNA] (PMID 15327746)
- the compound inhibits the reaction [Carbon Tetrachloride results in increased expression of ACTA2 protein] (PMID 16256175)
- the compound results in decreased expression of [Ethanol results in increased expression of ACTG2 protein] (PMID 16043492)
- 2-(4-morpholinyl)-8-phenyl-4H-1-benzopyran-4-one inhibits the reaction [the compound results in increased expression of AGER protein] (PMID 21807062)
- 6-hydroxy-2,5,7,8-tetramethylchroman-2-carboxylic acid inhibits the reaction [the compound results in increased expression of AGER protein] (PMID 21807062)
- SB 203580 inhibits the reaction [the compound results in increased expression of AGER protein] (PMID 21807062)
- [the compound results in increased abundance of Reactive Oxygen Species] which results in increased expression of AGER protein (PMID 18396385)
- 2-(4-morpholinyl)-8-phenyl-4H-1-benzopyran-4-one inhibits the reaction [the compound results in increased phosphorylation of AKT1 protein] (PMID 21807062)
- 6-hydroxy-2,5,7,8-tetramethylchroman-2-carboxylic acid inhibits the reaction [the compound results in increased phosphorylation of AKT1 protein] (PMID 21807062)
- Tretinoin inhibits the reaction [the compound affects the expression of APP mRNA] (PMID 16530976)
- Tretinoin inhibits the reaction [the compound affects the expression of BACE mRNA] (PMID 16530976)
- 6-hydroxy-2,5,7,8-tetramethylchroman-2-carboxylic acid inhibits the reaction [the compound results in increased expression of CAT protein] (PMID 18440196)
- [the compound results in decreased activity of CAT protein] which results in increased abundance of Hydrogen Peroxide (PMID 17673185)
- the compound results in increased expression of and results in increased activity of CAT protein (PMID 18533141)
- 2-(2-amino-3-methoxyphenyl)-4H-1-benzopyran-4-one inhibits the reaction [the compound results in increased phosphorylation of CREB1 protein] (PMID 16510265)
- 6-hydroxy-2,5,7,8-tetramethylchroman-2-carboxylic acid inhibits the reaction [the compound results in increased phosphorylation of CREB1 protein] (PMID 16510265)
- AG 1879 inhibits the reaction [the compound results in increased phosphorylation of CREB1 protein] (PMID 16510265)
- [R 115866 co-treated with the compound] results in increased expression of CYP26A1 mRNA (PMID 17510468)
- [R 115866 co-treated with the compound] results in increased expression of CYP26B1 mRNA (PMID 17510468)
- GH1 protein promotes the reaction [the compound affects the expression of and affects the activity of CYP2C11 protein] (PMID 15963505)
- the compound affects the expression of and affects the activity of CYP2C11 protein (PMID 15963505)
- the compound inhibits the reaction [Valproic Acid results in increased expression of DHH mRNA] (PMID 35594946)
- the compound inhibits the reaction [Hydrogen Peroxide results in decreased expression of EPO protein] (PMID 9927288)
- [the compound co-treated with perillyl alcohol] results in decreased expression of FNTA protein (PMID 15959631)
- [perillyl alcohol co-treated with the compound] results in decreased expression of FNTB mRNA (PMID 15959631)
- the compound inhibits the reaction [nitrofen results in decreased expression of FOXA2 protein] (PMID 16863852)
- Iron deficiency promotes the reaction [the compound deficiency results in decreased expression of FTH1 protein] (PMID 22154532)
- the compound inhibits the reaction [nitrofen results in increased expression of GJA1 mRNA] (PMID 16292552)
- gadolinium chloride inhibits the reaction [the compound results in increased activity of GPT protein] (PMID 8627517)
- LEP gene mutant form promotes the reaction [the compound results in increased expression of UCP1 mRNA] (PMID 16493122)
- 6-hydroxy-2,5,7,8-tetramethylchroman-2-carboxylic acid inhibits the reaction [the compound results in increased phosphorylation of MAP2K1 protein] (PMID 16510265)
- AG 1879 inhibits the reaction [the compound results in increased phosphorylation of MAP2K1 protein] (PMID 16510265)
- Mannitol inhibits the reaction [the compound results in increased phosphorylation of MAP2K1 protein] (PMID 16510265)
- 6-hydroxy-2,5,7,8-tetramethylchroman-2-carboxylic acid inhibits the reaction [the compound results in increased phosphorylation of MAP2K2 protein] (PMID 16510265)
- AG 1879 inhibits the reaction [the compound results in increased phosphorylation of MAP2K2 protein] (PMID 16510265)
- Mannitol inhibits the reaction [the compound results in increased phosphorylation of MAP2K2 protein] (PMID 16510265)
- 2-(2-amino-3-methoxyphenyl)-4H-1-benzopyran-4-one inhibits the reaction [the compound results in increased phosphorylation of MAPK1 protein] (PMID 16510265)
- 6-hydroxy-2,5,7,8-tetramethylchroman-2-carboxylic acid inhibits the reaction [the compound results in increased phosphorylation of MAPK1 protein] (PMID 16510265)
- AG 1879 inhibits the reaction [the compound results in increased phosphorylation of MAPK1 protein] (PMID 16510265)
- the compound results in decreased phosphorylation of and results in decreased activity of MAPK1 protein (PMID 16043492)
- 2-(2-amino-3-methoxyphenyl)-4H-1-benzopyran-4-one inhibits the reaction [the compound results in increased phosphorylation of MAPK3 protein] (PMID 16510265)
- 6-hydroxy-2,5,7,8-tetramethylchroman-2-carboxylic acid inhibits the reaction [the compound results in increased phosphorylation of MAPK3 protein] (PMID 16510265)
- AG 1879 inhibits the reaction [the compound results in increased phosphorylation of MAPK3 protein] (PMID 16510265)
- the compound results in decreased phosphorylation of and results in decreased activity of MAPK3 protein (PMID 16043492)
- the compound inhibits the reaction [nitrofen results in decreased expression of NKX2-1 protein] (PMID 16863852)
- the compound inhibits the reaction [nitrofen results in decreased expression of PAX3 mRNA] (PMID 16481245)
- the compound inhibits the reaction [Safflower Oil results in increased expression of PPARG mRNA] (PMID 15203375)
- the compound affects the localization of and affects the phosphorylation of PTPN6 protein (PMID 15963505)
- [Valproic Acid co-treated with the compound deficiency] affects the expression of RARA protein (PMID 32526256)
- [Valproic Acid co-treated with the compound deficiency] affects the reaction [RARA protein binds to RET promoter] (PMID 32526256)
- [R 115866 co-treated with the compound] results in increased expression of RARB mRNA (PMID 17510468)
- Tretinoin inhibits the reaction [the compound affects the expression of RARB mRNA] (PMID 16530976)
- the compound inhibits the reaction [Safflower Oil results in decreased expression of RARB mRNA] (PMID 15203375)
- [Valproic Acid co-treated with the compound deficiency] affects the expression of RET protein (PMID 32526256)
- [perillyl alcohol co-treated with the compound] results in increased expression of RHOA mRNA (PMID 15959631)
- [perillyl alcohol co-treated with the compound] affects the expression of RHOB mRNA (PMID 15959631)
- [perillyl alcohol co-treated with the compound] affects the expression of RHOB protein (PMID 15959631)
- the compound deficiency promotes the reaction [Valproic Acid results in decreased expression of RORA protein] (PMID 33991534)
- the compound inhibits the reaction [nitrofen results in decreased expression of SFTPB mRNA] (PMID 11588001)
- the compound inhibits the reaction [nitrofen results in decreased expression of SFTPB protein] (PMID 16863852)
- the compound inhibits the reaction [nitrofen results in decreased expression of SFTPC mRNA] (PMID 11588001)
- [Zinc deficiency co-treated with the compound deficiency] results in increased expression of SLC30A2 mRNA (PMID 12421840)
- 6-hydroxy-2,5,7,8-tetramethylchroman-2-carboxylic acid inhibits the reaction [the compound results in increased phosphorylation of SRC protein] (PMID 16510265)
- Mannitol inhibits the reaction [the compound results in increased phosphorylation of SRC protein] (PMID 16510265)
- the compound affects the phosphorylation of and affects the localization of STAT5A protein (PMID 15963505)
- [Valproic Acid co-treated with the compound deficiency] affects the expression of UCHL1 protein (PMID 32526256)
- the compound inhibits the reaction [Triiodothyronine results in decreased expression of UGT1A1 mRNA] (PMID 11299074)
- the compound inhibits the reaction [Triiodothyronine results in increased expression of UGT1A6 mRNA] (PMID 11299074)

Effects on cell and tissue processes:
- Iron Chelating Agents inhibits the reaction [the compound results in increased apoptotic DNA fragmentation], in Sertoli Cells, Cells, Cultured (PMID 11200098)
- the compound results in increased apoptotic DNA fragmentation, in Sertoli Cells, Cells, Cultured (PMID 11200098)
- Dexamethasone promotes the reaction [the compound results in increased apoptotic process], in Lymphocytes (PMID 9408059)
- the compound results in increased apoptotic process, in Lymphocytes (PMID 9408059)
- the compound results in increased cell cycle, in Sertoli Cells, Cells, Cultured (PMID 12948820)
- the compound results in decreased cell differentiation, in Urinary Bladder, Cell Line, Tumor (PMID 447481)
- the compound deficiency promotes the reaction [Valproic Acid results in decreased cell population proliferation], in Cerebellum, Purkinje Cells (PMID 33991534)
- the compound deficiency results in increased cell population proliferation, in Duodenum, Epithelial Cells (PMID 9852266)
- the compound deficiency results in increased cell population proliferation, in Olfactory Mucosa, Neural Stem Cells (PMID 12555267)
- the compound results in increased cell population proliferation, in Urinary Bladder, Cell Line, Tumor (PMID 447481)
- the compound results in increased cell population proliferation, in Sertoli Cells, Cells, Cultured (PMID 12948820)
- [Ethanol results in decreased cell redox homeostasis] which results in decreased abundance of the compound, in Liver (PMID 32151596)
- p-coumaric acid inhibits the reaction [[Ethanol results in decreased cell redox homeostasis] which results in decreased abundance of the compound], in Liver (PMID 32151596)
- the compound results in increased cellular lipid catabolic process, in Brain (PMID 22274401)
- Hydrogen Peroxide promotes the reaction [the compound results in decreased cytochrome-c oxidase activity], in Substantia Nigra (PMID 22274401)
- the compound results in decreased cytochrome-c oxidase activity, in Substantia Nigra (PMID 22274401)
- the compound deficiency promotes the reaction [Valproic Acid results in decreased dendrite arborization], in Cerebellum, Purkinje Cells (PMID 33991534)
- the compound results in increased DNA catabolic process, in Sertoli Cells, Cells, Cultured (PMID 12948820)
- the compound inhibits the reaction [Valproic Acid results in decreased exploration behavior] (PMID 35594946)
- the compound results in increased glutathione transferase activity, in Brain (PMID 22274401)
- the compound deficiency results in decreased iron ion homeostasis, in Serum (PMID 22154532)
- the compound deficiency results in decreased iron ion homeostasis, in Spleen (PMID 22154532)
- [the compound deficiency results in decreased iron ion homeostasis] which results in decreased abundance of Iron, in Serum (PMID 22154532)
- [the compound deficiency results in decreased iron ion homeostasis] which results in increased abundance of Iron, in Spleen (PMID 22154532)
- 6-hydroxy-2,5,7,8-tetramethylchroman-2-carboxylic acid inhibits the reaction [the compound results in increased MAP kinase activity], in Sertoli Cells (PMID 21807062)
- SB 203580 inhibits the reaction [the compound results in increased MAP kinase activity], in Sertoli Cells (PMID 21807062)
- the compound results in increased MAP kinase activity, in Sertoli Cells (PMID 21807062)
- Curcumin inhibits the reaction [the compound deficiency results in increased membrane lipid catabolic process], in Microsomes, Liver (PMID 9350032)
- Curcumin inhibits the reaction [the compound deficiency results in increased membrane lipid catabolic process], in Kidney, Microsomes (PMID 9350032)
- Curcumin inhibits the reaction [the compound deficiency results in increased membrane lipid catabolic process], in Spleen, Microsomes (PMID 9350032)
- Curcumin inhibits the reaction [the compound deficiency results in increased membrane lipid catabolic process], in Brain, Microsomes (PMID 9350032)
- Cytochalasin B inhibits the reaction [the compound results in increased membrane lipid catabolic process], in Sertoli Cells, Cells, Cultured (PMID 17203241)
- the compound deficiency results in increased membrane lipid catabolic process, in Microsomes, Liver (PMID 9350032)
- the compound deficiency results in increased membrane lipid catabolic process, in Kidney, Microsomes (PMID 9350032)
- the compound deficiency results in increased membrane lipid catabolic process, in Spleen, Microsomes (PMID 9350032)
- the compound deficiency results in increased membrane lipid catabolic process, in Brain, Microsomes (PMID 9350032)
- the compound inhibits the reaction [Doxorubicin promotes the reaction [[NADP co-treated with Iron] results in increased membrane lipid catabolic process]], in Microsomes, Liver (PMID 3169265)
- the compound inhibits the reaction [iron(II)-ascorbic acid complex results in increased membrane lipid catabolic process], in Microsomes, Liver (PMID 8717420)
- the compound results in increased membrane lipid catabolic process, in Sertoli Cells, Cells, Cultured (PMID 17203241)
- the compound results in increased membrane lipid catabolic process, in Corpus Striatum (PMID 17673185)
- the compound results in increased membrane lipid catabolic process, in Cerebral Cortex, Submitochondrial Particles (PMID 17698304)
- the compound results in increased membrane lipid catabolic process, in Cerebellum, Submitochondrial Particles (PMID 17698304)
- the compound results in increased membrane lipid catabolic process, in Hippocampus (PMID 17727954)
- the compound results in increased membrane lipid catabolic process, in Lung (PMID 19842843)
- the compound results in increased monoamine oxidase activity, in Substantia Nigra (PMID 22274401)
- the compound deficiency promotes the reaction [Valproic Acid affects motor behavior] (PMID 33991534)
- 6-hydroxy-2,5,7,8-tetramethylchroman-2-carboxylic acid inhibits the reaction [the compound results in increased reactive oxygen species metabolic process], in Sertoli Cells (PMID 21807062)
- the compound results in increased reactive oxygen species metabolic process, in Sertoli Cells (PMID 21807062)
- the compound deficiency affects the reaction [Valproic Acid affects regulation of defecation], in Feces (PMID 32526256)
- Cytochalasin B inhibits the reaction [the compound results in increased regulation of mitochondrial membrane potential], in Sertoli Cells, Cells, Cultured (PMID 17203241)
- the compound results in decreased regulation of mitochondrial membrane potential, in Sertoli Cells, Cells, Cultured (PMID 17203241)
- 6-hydroxy-2,5,7,8-tetramethylchroman-2-carboxylic acid inhibits the reaction [the compound results in increased response to oxidative stress], in Sertoli Cells, Cells, Cultured (PMID 18440196)
- Cytochalasin B inhibits the reaction [the compound results in increased response to oxidative stress], in Sertoli Cells, Cells, Cultured (PMID 17203241)
- the compound deficiency results in increased response to oxidative stress, in Serum (PMID 16036340)
- the compound deficiency results in increased response to oxidative stress, in Aorta (PMID 16036340)
- the compound results in increased response to oxidative stress, in Sertoli Cells, Cells, Cultured (PMID 11328675, 17203241, 18440196)
- the compound results in increased response to oxidative stress, in Corpus Striatum (PMID 17673185)
- the compound results in increased response to oxidative stress, in Cerebral Cortex, Submitochondrial Particles (PMID 17698304)
- the compound results in increased response to oxidative stress, in Cerebellum, Submitochondrial Particles (PMID 17698304)
- the compound results in increased response to oxidative stress, in Hippocampus (PMID 17727954)
- the compound results in increased response to oxidative stress, in Lung (PMID 19842843)
- [laquinimod analog affects retinoid metabolic process] which results in increased abundance of the compound, in Serum (PMID 28433708)
- [laquinimod analog affects retinoid metabolic process] which results in increased abundance of the compound, in Kidney (PMID 28433708)
- [PCB 180 results in increased retinoid metabolic process] which results in decreased abundance of the compound, in Liver (PMID 33992733)
- [tasquinimod analog affects retinoid metabolic process] which results in increased abundance of the compound, in Serum (PMID 28433708)
- [tasquinimod analog affects retinoid metabolic process] which results in increased abundance of the compound, in Kidney (PMID 28433708)
- [nitrofen results in increased retinol metabolic process] which results in increased abundance of the compound metabolite, in Fetus, Serum (PMID 26672737)
- Tretinoin inhibits the reaction [[nitrofen results in increased retinol metabolic process] which results in increased abundance of the compound metabolite], in Fetus, Serum (PMID 26672737)
- [Valproic Acid co-treated with the compound deficiency] affects retinol metabolic process, in Serum (PMID 32526256)
- [[Valproic Acid co-treated with the compound deficiency] affects retinol metabolic process] which affects the abundance of the compound, in Serum (PMID 32526256)
- [nitrofen results in decreased retinol transport] which results in decreased abundance of the compound, in Fetus, Serum (PMID 26672737)
- [nitrofen results in decreased retinol transport] which results in decreased abundance of the compound, in Fetus, Lung (PMID 26672737)
- [nitrofen results in decreased retinol transport] which results in decreased abundance of the compound metabolite, in Fetus, Lung (PMID 26672737)
- Tretinoin inhibits the reaction [[nitrofen results in decreased retinol transport] which results in decreased abundance of the compound], in Fetus, Serum (PMID 26672737)
- Tretinoin inhibits the reaction [[nitrofen results in decreased retinol transport] which results in decreased abundance of the compound], in Fetus, Lung (PMID 26672737)
- Tretinoin inhibits the reaction [[nitrofen results in decreased retinol transport] which results in decreased abundance of the compound metabolite], in Fetus, Lung (PMID 26672737)
- [Tretinoin results in increased retinol transport] which results in increased abundance of the compound, in Fetus, Serum (PMID 26672737)
- [Tretinoin results in increased retinol transport] which results in increased abundance of the compound, in Fetus, Lung (PMID 26672737)
- [Tretinoin results in increased retinol transport] which results in increased abundance of the compound metabolite, in Fetus, Serum (PMID 26672737)
- [Tretinoin results in increased retinol transport] which results in increased abundance of the compound metabolite, in Fetus, Lung (PMID 26672737)
- the compound deficiency promotes the reaction [Valproic Acid results in decreased social behavior] (PMID 32526256)
- the compound inhibits the reaction [Valproic Acid results in decreased social behavior] (PMID 35594946)
- the compound results in increased superoxide anion generation, in Substantia Nigra (PMID 22274401)
- [1,2,4-triazole analog affects vitamin A metabolic process] which results in decreased abundance of the compound, in Liver (PMID 30368973)
- [1,2,4-triazole analog affects vitamin A metabolic process] which results in decreased abundance of the compound, in Serum (PMID 30368973)
- [Cisplatin affects vitamin A metabolic process] which results in decreased abundance of the compound, in Liver (PMID 30368973)
- [Valproic Acid affects vitamin A metabolic process] which results in decreased abundance of the compound, in Serum (PMID 35594946)

Compound: Vitamin A (MeSH D014801)
